Mitogen-activated protein kinase 12 (gene MAPK12, UniProt P53778, HMDBP01135, locus 22q13.33); also called ERK-6, Extracellular signal-regulated kinase 6, MAP kinase 12, MAP kinase p38 gamma, MAPK 12, Mitogen-activated protein kinase p38 gamma, Stress-activated protein kinase 3

Organism: Homo sapiens
EC: 2.7.11.24
Location: Cytoplasm; Mitochondrion
General function: Involved in MAP kinase activity
Specific function: Responds to activation by environmental stress and pro- inflammatory cytokines by phosphorylating downstream targets. Plays a role in myoblast differentiation and also in the down- regulation of cyclin D1 in response to hypoxia in adrenal cells suggesting MAPK12 may inhibit cell proliferation while promoting differentiation
Domains: Pkinase (PF00069)

Associated metabolites:
Magnesium; Adenosine triphosphate; ADP; Cyclin D1

Gene Ontology:
Function: protein kinase activity; protein serine/threonine kinase activity; receptor signaling protein serine/threonine kinase activity; map kinase activity; binding; catalytic activity; transferase activity; transferase activity, transferring phosphorus-containing groups; kinase activity; nucleoside binding; purine nucleoside binding; adenyl ribonucleotide binding; atp binding; adenyl nucleotide binding
Process: metabolic process; phosphorus metabolic process; cellular metabolic process; protein amino acid phosphorylation; phosphorylation; phosphate metabolic process

References:
PMID 15489334, PMID 17081983, PMID 10591208, PMID 19413330, PMID 18083107, PMID 17344846, PMID 8633070, PMID 9169156, PMID 8920915, PMID 10212242, PMID 11991731, PMID 12167088, PMID 15284239, PMID 10508788